Protein: FLT1 (fms related receptor tyrosine kinase 1)
Species: Homo sapiens
Database: PhosphoSitePlus regulatory sites
Protein type: EC 2.7.10.1; KINASE; Kinase, protein; Membrane protein, integral; Protein kinase, TK; Protein kinase, tyrosine (receptor)
UniProt: P17948

Modified sites with a known effect (6):
- Y794 phosphorylation: SSEIKTDyLSIIMDP | function: phosphorylation | process: cell cycle regulation; cell differentiation, altered | note: angiogenesis | PMID 11350975; 16946136
- K831 methylation: RERLKLGkSLGRGAF | domain PK_Tyr_Ser-Thr | function: phosphorylation; enzymatic activity, induced | note: enhances VEGFR1 autophosphorylation | PMID 18006819
- Y1169 phosphorylation: VQQDGKDyIPINAIL | function: molecular association, regulation | protein binding: PLCG1 (induced) | PMID 9299537
- Y1213 phosphorylation: GSSDDVRyVNAFKFM | function: molecular association, regulation; enzymatic activity, induced | protein binding: GRB2 (induced); PLCG1 (induced); SHP-2 (induced) | PMID 11583921; 9722576
- Y1242 phosphorylation: ATSMFDDyQGDSSTL | process: cell cycle regulation; cell growth, altered | note: mutation to phenylalanine caused increased tyrosine phosphorylation of PLCG1 | PMID 11583921
- Y1333 phosphorylation: DYNSVVLySTPPI__ | function: protein degradation; molecular association, regulation; receptor internalization, altered | process: cell cycle regulation; signaling pathway regulation; cell growth, altered | protein binding: PLCG1 (induced); NCK1 (induced); CBL (induced); CRK (induced) | PMID 11583921; 15001553; 25119572; 9722576
